Organism: Brassica napus (Rape)

Member: Stearoyl-[acyl-carrier-protein] 9-desaturase, chloroplastic, UniProt P29108, EC 1.14.19.2
  octadecanoyl-[ACP] + 2 reduced [2Fe-2S]-[ferredoxin] + O2 + 2 H(+) = (9Z)-octadecenoyl-[ACP] + 2 oxidized [2Fe-2S]-[ferredoxin] + 2 H2O [RHEA:11776]
  Cofactors: Fe(2+)
  Location: Plastid, chloroplast. Plastid
Member: Stearoyl-[acyl-carrier-protein] 9-desaturase, seed specific, chloroplastic, UniProt Q01771, EC 1.14.19.2
  octadecanoyl-[ACP] + 2 reduced [2Fe-2S]-[ferredoxin] + O2 + 2 H(+) = (9Z)-octadecenoyl-[ACP] + 2 oxidized [2Fe-2S]-[ferredoxin] + 2 H2O [RHEA:11776]
  Cofactors: Fe(2+)
  Location: Plastid, chloroplast
  Function: Converts stearoyl-ACP to oleoyl-ACP by introduction of a cis double bond between carbons Delta(9) and Delta(10) of the acyl chain.

Pathway: fatty acid metabolism (lipid metabolism) in Brassica napus (Rape).
